Pathway figure: Signalling pathway in anergic NK cells
Paper: Multifaceted regulatory mechanisms of the EGR family in tumours and prospects for therapeutic applications (Review). Rongqi Guo, et al. Int J Mol Med. 2025 Jul;56(1). PMC12121985, F5
Automatic matches of the figure's words to Homo sapiens gene names (unchecked): MPEG1, HSPG2, PLCE1, PLCZ1, PLCB1, PLCB2, PLCB3, PLCB4, PLCD1, PLCD3, PLCD4, PLCG1, PLCG2, PTPN6, H3P21, PAGR1, DGKA, KRAS, HRAS, NRAS, EGR2, MAPK1, MAPK3, MAPK11, MAPK12, MAPK13, MAPK14, MAPK8, MAPK9, MAPK10, NFATC2, NFATC1

Caption: Schematic diagram of the signalling pathway in anergic NK cells. In anergic NK cells, the EGR2 expression level is elevated, which subsequently triggers an increase in DGKα. This change prompts the conversion of DAG to phosphatidic acid, which subsequently recruits more SHP-1 to the cell membrane. Therefore, DAG availability is limited, thereby inhibiting protein kinase Cθ activity and preventing the regulation of SHP-1 function. Dephosphorylation of SHP-1 further inhibits the phosphorylation of linker for activation of T cells and PLCγ1/2, blocking the initiation of downstream signalling. Additionally, DAG deficiency inhibits DAG-mediated activation of the Ras/Raf/MEK/ERK signalling pathway and IP3-mediated calcium influx. SHP-1, Src homology 2 domain-containing phosphatase-1; PLCγ1/2, phospholipase C γ 1/2; NK, natural killer; DGKα, diacylglycerol kinase α; DAG, diacylglycerol; SHP-1, Src homology 2 domain-containing phosphatase-1; PKCθ: protein kinase C θ; LAT, linker for activation of T cells; PLCγ1/2, phospholipase C γ 1/2; IP3, inositol 1,4,5-triphosphate
